HBS1L (Homo sapiens): relations recorded in Comparative Toxicogenomics Database
Gene-to-gene relations here were derived automatically, often by joining two papers through a shared chemical. They need not mean that one gene acts on the other.

HBS1L has its state changed by AQP7 [PMID 11972053, 32406909]; AQP9 [PMID 11972053, 19341753, 32406909]; AS3MT [PMID 28537708, 32406909]; CTSL [PMID 23968587, 32406909]; GSTO1 [PMID 16930657, 32406909]; OGA; PNP [PMID 12928150, 19248796, 32406909]; SLCO1B1 [PMID 16479312, 32406909].
HBS1L is affected by CGP 52608 [PMID 28238834]; FR900359 [PMID 37730182]; Resveratrol [PMID 23557933]; T-2 toxin [PMID 31863870]; Zinc deficiency [PMID 18356318]; acrolein [PMID 32699268]; aflatoxin B1 [PMID 27153756]; all-trans-retinoic acid [PMID 33167477]; alpha-pinene [PMID 32699268]; arsenite(3-) [PMID 32406909]; bis(2-ethylhexyl) phthalate [PMID 31163220]; caffeine [PMID 35688186]; curcumin [PMID 18421014]; cyclosporin A [PMID 25562108]; dicrotophos [PMID 28302478]; disodium selenite [PMID 18175754]; doxorubicin [PMID 29803840]; enzyme inhibitor [PMID 23301498]; gold molecular entity [PMID 34973136]; hydrogen peroxide [PMID 20044591]; ivermectin [PMID 32959892]; leflunomide [PMID 28988120]; methylmercury chloride [PMID 28001369]; ochratoxin A [PMID 22124623]; ozone [PMID 32699268].
HBS1L is affected by pentanal [PMID 26079696]; progesterone [PMID 18070364]; ribonucleotide; sodium arsenite [PMID 29301061]; thimerosal [PMID 27188386]; trichostatin A [PMID 24935251]; volatile organic compound [PMID 32699268].
HBS1L is in a complex with G3BP1; RORA.